S-sulfanyl-L-cysteine + tRNA(Cys) + ATP = (S)-sulfanyl-L-cysteinyl-tRNA(Cys) + AMP + diphosphate
Rhea reaction RHEA:78647

Left side:
- S-sulfanyl-L-cysteine [3-disulfanyl-L-alanine zwitterion]: CHEBI:58591; formula C3H7NO2S2, charge 0; SMILES [NH3+][C@@H](CSS)C(=O)[O-]
- tRNA(Cys): GENERIC:9661; reactive part AMP 3'-end residue (CHEBI:78442)
- ATP [ATP(4−)]: CHEBI:30616; formula C10H12N5O13P3, charge -4; SMILES Nc1ncnc2c1ncn2[C@@H]1O[C@H](COP(=O)([O-])OP(=O)([O-])OP(=O)([O-])[O-])[C@@H](O)[C@H]1O
Right side:
- (S)-sulfanyl-L-cysteinyl-tRNA(Cys): GENERIC:19119; reactive part 3'-[(S)-sulfanyl-L-cysteinyl]adenylyl group (CHEBI:229520)
- AMP [adenosine 5'-monophosphate(2−)]: CHEBI:456215; formula C10H12N5O7P, charge -2; SMILES Nc1ncnc2c1ncn2[C@@H]1O[C@H](COP(=O)([O-])[O-])[C@@H](O)[C@H]1O
- diphosphate [diphosphate(3−)]: CHEBI:33019; formula HO7P2, charge -3; SMILES O=P([O-])([O-])OP(=O)([O-])O
Reaction SMILES (left to right): [NH3+][C@@H](CSS)C(=O)[O-].*P(=O)([O-])OC[C@H]1O[C@@H](N2C=NC3=C(N)N=CN=C32)[C@H](O)[C@@H]1O.NC1=NC=NC2=C1N=CN2[C@@H]1O[C@H](COP(=O)([O-])OP(=O)([O-])OP(=O)([O-])[O-])[C@@H](O)[C@H]1O>>*P(=O)([O-])OC[C@H]1O[C@@H](N2C=NC3=C2N=CN=C3N)[C@H](O)[C@@H]1OC(=O)[C@@H]([NH3+])CSS.NC1=NC=NC2=C1N=CN2[C@@H]1O[C@H](COP(=O)([O-])[O-])[C@@H](O)[C@H]1O.O=P([O-])([O-])OP(=O)([O-])O
Status: approved, chemically balanced.

Enzymes curated in Swiss-Prot (5 proteins, 5 organisms):
- Homo sapiens (Human): CARS2, Probable cysteine--tRNA ligase, mitochondrial (Q9HA77; physiological direction left-to-right; experimental; PMID:29079736)
- Bos taurus (Bovine): CARS2, Cysteine--tRNA ligase, mitochondrial (Q2KIF8; physiological direction left-to-right; by similarity)
- Mus musculus (Mouse): Cars2, Probable cysteine--tRNA ligase, mitochondrial (Q8BYM8; physiological direction left-to-right; by similarity)
- Xenopus laevis (African clawed frog): cars2, Probable cysteine--tRNA ligase, mitochondrial (Q6PA41; physiological direction left-to-right; by similarity)
- Xenopus tropicalis (Western clawed frog) (Silurana tropicalis): cars2, Probable cysteine--tRNA ligase, mitochondrial (Q6DJ95; physiological direction left-to-right; by similarity)

Literature: PMID:29079736
